MNXR205668: reaction in the MetaNetX namespace

Reaction: GDP (MNXM1103285) + (alpha-D-Mannosyl)4-beta-D-mannosyl-diacetylchitobiosyldiphosphodolichol, human liver homolog (MNXM1560674) = GDP-alpha-D-mannose (MNXM1104188) + (GlcNAc)2 (Man)4 (PP-Dol)1 (MNXM1563770)
Not balanced or not checked.
Compounds:
- GDP (MNXM1103285; chebi:58189), C10H12N5O11P2, charge -3, SMILES NC1=NC2=C(N=CN2[C@@H]2O[C@H](COP(=O)([O-])OP(=O)([O-])[O-])[C@@H](O)[C@H]2O)C(=O)N1
- (alpha-D-Mannosyl)4-beta-D-mannosyl-diacetylchitobiosyldiphosphodolichol, human liver homolog (MNXM1560674; vmhM:m4mpdol_L), C71H122N2O42P2, charge 0, SMILES CC(C)=CCC/C(C)=C/CC/C(C)=C/CC/C(C)=C\CCC(C)CCOP(=O)(O)OP(=O)(O)O[C@H]1O[C@H](CO)[C@@H](O[C@@H]2O[C@H](CO)[C@@H](O[C@@H]3O[C@H](CO[C@H]4O[C@H](CO)[C@@H](O)[C@H](O)[C@@H]4O)[C@@H](O)[C@H](O[C@H]4O[C@H](CO)[C@@H](O)[C@H](O)[C@@H]4O[C@H]4O[C@H](CO)[C@@H](O)[C@H](O)[C@@H]4O[C@H]4O[C@H](CO)[C@@H](O)[C@H](O)[C@@H]4O)[C@@H]3O)[C@H](O)[C@H]2N=C(C)O)[C@H](O)[C@H]1N=C(C)O
- GDP-alpha-D-mannose (MNXM1104188; chebi:57527), C16H23N5O16P2, charge -2, SMILES NC1=NC2=C(N=CN2[C@@H]2O[C@H](COP(=O)([O-])OP(=O)([O-])O[C@H]3O[C@H](CO)[C@@H](O)[C@H](O)[C@@H]3O)[C@@H](O)[C@H]2O)C(=O)N1
- (GlcNAc)2 (Man)4 (PP-Dol)1 (MNXM1563770; vmhM:M01895), C25H39N5O29P5*3, charge 0, SMILES [*][C@@H]1O[C@H](COP(=O)(O)O[C@H]2[C@@H](O)[C@H]([*])O[C@@H]2COP(=O)(O)O[C@H]2[C@@H](O)[C@H]([*])O[C@@H]2COP(=O)(O)OP(=O)(O)OP(=O)(O)OC[C@H]2O[C@@H](N3C=NC4=C3N=C(N)NC4=O)[C@H](O)[C@@H]2O)[C@@H](O)[C@H]1O

The same reaction in each source database:
- VMH HMR_7270: GDP-alpha-D-mannose(2-) + (GlcNAc)2 (Man)4 (PP-Dol)1 => GDP + (alpha-D-Mannosyl)4-beta-D-mannosyl-diacetylchitobiosyldiphosphodolichol, human liver homolog
